Relations of Homo sapiens CHRNA2 in Comparative Toxicogenomics Database, through Pathway Commons
Gene-to-gene relations here were derived automatically, often by joining two papers through a shared chemical. They need not mean that one gene acts on the other.

CHRNA2 has its state changed by ACHE [PMID 9454827, 22240983, 22542756]; ALB [PMID 9454827, 26902639, 31362050]; BCHE [PMID 9454827, 23178380]; BDNF [PMID 9454827, 30200437]; CHD8 [PMID 9454827, 34259569]; CYP2A6 [PMID 9454827]; MTHFR [PMID 9454827]; PON1 [PMID 9454827, 21329748, 21807078, 22414384, 31981688]; SLURP1 [PMID 9454827, 24365495].
CHRNA2 is affected by 1,1-dimethyl-4-phenylpiperazinium iodide [PMID 9454827]; 2,3,7,8-tetrachlorodibenzodioxine [PMID 21296121]; 4,4'-sulfonyldiphenol [PMID 31601247]; Nicotine [PMID 9454827]; acetylcholine [PMID 9454827, 11821649]; aflatoxin B1 [PMID 27153756]; atrazine [PMID 22378314]; benzo[a]pyrene [PMID 27901495, 30157460]; benzo[e]pyrene [PMID 30157460]; butan-1-ol [PMID 11821649]; butan-2-ol [PMID 11821649]; calcitriol [PMID 21592394]; crotyl alcohol [PMID 11821649]; cytisine [PMID 9454827]; epibatidine; isobutanol [PMID 11821649]; methapyrilene [PMID 30157460]; pentan-1-ol [PMID 11821649]; propan-1-ol [PMID 11821649]; propan-2-ol [PMID 11821649]; sodium arsenite [PMID 28589171]; tert-butanol [PMID 11821649]; testosterone [PMID 21592394]; valproic acid [PMID 29154799].
CHRNA2 is in a complex with CHRNB4 [PMID 8906617].